A human disease entry

[Genes]
  (AVSD2) CRELD1 (CRELD disulfide isomerase 1)
  (AVSD3) GJA1 (gap junction protein alpha 1)
  (AVSD4) GATA4 (GATA binding protein 4)
  (AVSD5) GATA6 (GATA binding protein 6)

This disease is Atrioventricular septal defect.
KEGG disease H00547
Also called: Atrioventricular canal defect
Category: Congenital malformation

Atrioventricular septal defect, also known as atrioventricular canal defect or endocardial cushion defect, is a congenital heart malformation involving the interatrial septum, interventricular septum, and atrioventricular valves. The defect is often associated with Down syndrome (trisomy 21).

[Classification]
  Human diseases in ICD-11 classification > 20 Developmental anomalies > Structural developmental anomalies primarily affecting one body system > Structural developmental anomalies of the circulatory system > Structural developmental anomaly of heart or great vessels > LA87  Congenital anomaly of an atrioventricular valve or atrioventricular septum

[Cross-references]
  ICD-11: LA87.20
  OMIM: 606217 600309 614430 614474

[References]
  Maslen CL. Molecular genetics of atrioventricular septal defects. Curr Opin Cardiol 19:205-10 (2004) doi:10.1097/00001573-200405000-00003
  Vaughan CJ and Basson CT. Molecular determinants of atrial and ventricular septal defects and patent ductus arteriosus.
  Jenkins KJ et al. Noninherited risk factors and congenital cardiovascular defects: current knowledge: a scientific statement from the American Heart Association Council on Cardiovascular Disease in the Young: endorsed by the American Academy of Pediatrics. Circulation 115:2995-3014 (2007) PMID:17519397 [env_factor]
  Robinson SW et al. Missense mutations in CRELD1 are associated with cardiac atrioventricular septal defects. Am J Hum Genet 72:1047-52 (2003) PMID:12632326 [CRELD1]
  Dasgupta C et al. Identification of connexin43 (alpha1) gap junction gene mutations in patients with hypoplastic left heart syndrome by denaturing gradient gel electrophoresis (DGGE). Mutat Res 479:173-86 (2001) PMID:11470490 [GJA1]
  Rajagopal SK et al. Spectrum of heart disease associated with murine and human GATA4 mutation. J Mol Cell Cardiol 43:677-85 (2007) PMID:17643447 [GATA4]
  Maitra M et al. Identification of GATA6 sequence variants in patients with congenital heart defects. Pediatr Res 68:281-5 (2010) PMID:20581743 [GATA6]
